Target: TBC1D1
Organism: Homo sapiens
Identifier: Q86TI0
Protein name: TBC1 domain family member 1

Regulation collected from pathway and interaction resources:
1. PRKAA1 (5'-AMP-activated protein kinase catalytic subunit alpha-1) inhibits TBC1D1 [PhosphoSite, SIGNOR, Sparser, iPTMnet; PMID 17995453, 27826658]
2. AKT1 (RAC-alpha serine/threonine-protein kinase) inhibits TBC1D1 [PhosphoSite, SPIKE, iPTMnet; PMID 17274760]
3. PRKAA1+PRKAA2+PRKAB1+PRKAB2+PRKAG1+PRKAG2+PRKAG3 complex inhibits TBC1D1 [SIGNOR; PMID 17995453]
4. PRKAG2 (5'-AMP-activated protein kinase subunit gamma-2) inhibits TBC1D1 [KEGG, SIGNOR; PMID 17995453]
5. Signalling regulators without a cited paper, each acts on TBC1D1: PRKAA2 [PhosphoSite, iPTMnet]
6. FOXP3 (Forkhead box protein P3) regulates transcription of TBC1D1 [HTRIdb; PMID 20554955]
7. hsa-miR-125b targets the mRNA of TBC1D1 [miRTarBase; PMID 19635812]
8. Phosphorylation at Ser237 by PRKAG2 [PhosphoSite, SIGNOR, Sparser; PMID 17995453, 27826658]; PRKAG1 [PhosphoSite, SIGNOR, Sparser; PMID 17995453, 27826658]; PRKAG3 [PhosphoSite, SIGNOR, Sparser; PMID 17995453, 27826658]; PRKAA1 [PhosphoSite, SIGNOR, Sparser; PMID 17995453, 27826658]; PRKAB1 [PhosphoSite, SIGNOR, Sparser; PMID 17995453, 27826658]; PRKAB2 [PhosphoSite, SIGNOR, Sparser; PMID 17995453, 27826658]; PRKAA2 [PhosphoSite, SIGNOR, Sparser; PMID 17995453, 27826658]
9. Phosphorylation at Thr596 by PRKAA1 [PhosphoSite]; PRKAA2 [PhosphoSite]; AKT1 [PhosphoSite]
10. Binding partners, no direction known: CALM3 [HINT, HuRI; PMID 33961781, 35271311]; SMAD2 [HPRD, SPIKE; PMID 15231748]; TNNC2 [HuRI, IntAct; PMID 32296183]; YWHAG [DOMINO, HINT, HPRD, IntAct, SPIKE; PMID 15324660, 17353931, 33961781, 35271311, 36931259, 17145710]

Intercellular roles and location: intracellular, transmembrane
NetPath pathways: Thymic stromal lymphopoietin (TSLP)